Relations of Homo sapiens EVC2 in Comparative Toxicogenomics Database, through Pathway Commons
Gene-to-gene relations here were derived automatically, often by joining two papers through a shared chemical. They need not mean that one gene acts on the other.

EVC2 has its expression controlled by NOG [PMID 27188386].
EVC2 has its state changed by CXCL8 [PMID 25435355, 28238931]; HSPA1A [PMID 25435355, 31730894].
EVC2 is affected by 17beta-estradiol [PMID 22574217]; Aflatoxin B2 alpha [PMID 30157460]; N(alpha)-methyl-L-tryptophan [PMID 31054353]; acrylamide [PMID 32763439]; aflatoxin B1 [PMID 30157460]; benzo[a]pyrene [PMID 22316170, 25435355, 27901495, 30157460]; butanal [PMID 26079696]; dorsomorphin [PMID 27188386]; mercury dibromide [PMID 27188386]; methyl methanesulfonate [PMID 23649840]; paracetamol [PMID 29067470]; phenylmercury acetate [PMID 26272509, 27188386]; sodium arsenite [PMID 34032870]; sunitinib [PMID 31533062]; thimerosal [PMID 27188386]; valproic acid [PMID 21427059, 28001369].